# HES6 (hes family bHLH transcription factor 6)

Organism: Homo sapiens
Source: TRRUST v2
Content: regulatory links found by sentence-based text mining and checked by hand

Repressed targets (1):
- ASCL1 (achaete-scute family bHLH transcription factor 1): PMID 16103883

Targets, direction not stated (1):
- HTR1A (5-hydroxytryptamine receptor 1A): PMID 18499474
